ARVCF: innate immunity interactions
Curated in InnateDB. Organism: Homo sapiens.

ARVCF physically interacts with ERBB2IP (physical interaction). peptide array, PMID 15123239; pull down, PMID 11821434; unspecified method, PMID 15123239